3-Methoxy-8,9-methylenedioxy-3,4-dihydrophenanthridine
KEGG compound C12199
Also called: 3-Methoxy-3,4-dihydro-[1,3]-dioxolo-[4,5-j]-phenanthridine

Properties
* Formula: C15H13NO3
* Exact mass: 255.0895
* Mol weight: 255.2686

Cross-references
* PubChem: 14345
* ChEBI: 31117
* NIKKAJI: J2.781.426C
